Candidate Homo sapiens genes, from OCR of the figure and alias matching: SRC, SYK, CD44, ICAM1

Caption: Working model of stiffness-dependent calcium response for neutrophils on HUVECs. Selectin-induced β2-integrin activation through the Syk/Src signal pathway is dominant in initiating neutrophil calcium responses. A rise in cytoplasmic Ca2+ concentration may activate calcium-sensitive secondary Rho GTPases to direct actin polymerization and actomyosin contraction. The high affinity β2-integrin bonds provide a physical linkage between the ECM and the actin network. Substrate stiffness applies tension forces through β2-integrin bonds and directly opens the stretch-activated calcium channels on the plasma membrane.
Paper: Mechanical features of endothelium regulate cell adhesive molecule-induced calcium response in neutrophils. Yanhong Xu, et al. APL Bioeng. 2019 Mar;3(1):016104. PMC6481737, F9
Pathway figure: Working model of stiffness-dependent calcium response for neutrophils on HUVECs
